Reaction: 10methyl stearyoyl-ACP (MNXM3431) + 1-hexadecanoyl-sn-glycerol 3-phosphate (MNXM732966) = 1,2-sn-glycerol 3-phosphate (MNXM5402) + ACP (MNXM740696)
Not balanced or not checked.
Compounds:
- 10methyl stearyoyl-ACP (MNXM3431; biggM:mstrACP)
- 1-hexadecanoyl-sn-glycerol 3-phosphate (MNXM732966; seedM:cpd15327)
- 1,2-sn-glycerol 3-phosphate (MNXM5402; biggM:pa160190)
- ACP (MNXM740696; seedM:cpd11493)

The same reaction in each source database:
- ModelSEED: H+ + 1-hexadecanoyl-sn-glycerol 3-phosphate + 10methyl stearyoyl-ACP = ACP + 1,2-sn-glycerol 3-phosphate

Names: 1-hexadecanoyl-sn-glycerol-3-phosphate-O-acyltransferase; 1-hexadecanoyl-sn-glycerol 3-phosphate O-acyltransferase; AGPAT160190

Source identifiers: ModelSEED rxn10670
MetaNetX MNXR152911
